Type: protein
Organism: Homo sapiens

Curated causal relations that act on it:
1. ATM (Serine-protein kinase ATM) stabilizes [this protein] by phosphorylation at Ser189 (EGDDAEDsQGESEED).
  Evidence (PMID 17157788; Homo sapiens, HCT-116 cell): The checkpoint kinases ATM/ATR and Chk2 interact with Che-1 and promote its phosphorylation and accumulation in response to DNA damage. These Che-1 modifications induce a specific recruitment of Che-1 on the TP53 and p21 promoters.  DNA damage stabilizes Che-1 protein In addition, substitution of Che-1 Ser187 with an alanine (Che-1S187A) prevented Che-1 phosphorylation by ATM (Figure 2F), supporting this residue as an ATM-target site.
2. CHEK2 (Serine/threonine-protein kinase Chk2) stabilizes [this protein] by phosphorylation at Ser510 (KKVDRKAsKGRKLRF), Ser477 (ELIERKTsSLDPNDQ), Ser143 (SKKSRSHsAKTPGFS).
  Evidence (PMID 17157788; Homo sapiens, HCT-116 cell): Three putative Chk2 phosphorylation sites (Stevens et al., 2003) are present in Che-1 at resides Ser141, Ser474, and Ser508. Thus, we performed in vitro Chk2 kinase assays utilizing the GST-Che-1 fusion peptides spanning these residues as substrates.  Taken together, these results indicate that Chk2 phosphorylates Che-1 and this phosphorylation contributes to increase Che-1 stability.
3. MAPKAPK2 (MAP kinase-activated protein kinase 2) up-regulates [this protein] by phosphorylation at Thr366 (FTVYRNRtLQKWHDK).
  Evidence (PMID 22909821; Homo sapiens): Upon genotoxic stress, [this protein] is phosphorylated by the checkpoint kinase mk2. Phosphorylation results in the release of [this protein] from cytoplasmic mrlc3 and subsequent nuclear translocation where [this protein] binds to the puma, bax and bak promoter regions to repress p53-driven expression of these pro-apoptotic genes.
4. HIPK2 (Homeodomain-interacting protein kinase 2) down-regulates the quantity of [this protein] by phosphorylation.
  Evidence (PMID 25210797; Homo sapiens): HIPK2 phosphorylates Che-1. Here we demonstrate that HIPK2, a proapoptotic kinase, is involved in Che-1 degradation.

Regulated entity: AATF
Identifier: Q9NY61
Protein name: Protein AATF